MNXR197449: reaction in the MetaNetX namespace

Reaction: 2-Oxoglutaryl-CoA (MNXM1370830) = (2Z)-2-hydroxypent-2-enedioyl-CoA (MNXM1370831) + 5 H(+) (MNXM1)
Mass and charge balanced.

The same reaction in each source database:
- MetaCyc RXN-13097: (2Z)-2-hydroxypent-2-enedioyl-CoA <=> 2-oxoglutaryl-CoA
